Reaction: H(+) [side 1] + ADP [side 1] + WHWLQLKPGQPMY [side 2] + phosphate [side 1] = ATP [side 1] + WHWLQLKPGQPMY [side 1] + H2O [side 1]
Mass and charge balanced. Transport between compartments.
Compounds:
- H(+) (MNXM1; mnx:PROTON), H, charge 1, SMILES [H+]
- ADP (MNXM40333; chebi:456216), C10H12N5O10P2, charge -3, SMILES NC1=NC=NC2=C1N=CN2[C@@H]1O[C@H](COP(=O)([O-])OP(=O)([O-])[O-])[C@@H](O)[C@H]1O
- WHWLQLKPGQPMY (MNXM9247; chebi:79382), C80H107N19O19S, charge 0, SMILES CSCC[C@H](NC(=O)[C@@H]1CCCN1C(=O)[C@H](CC(=O)O)NC(=O)[C@H](CCC(N)=O)NC(=O)CNC(=O)[C@@H]1CCCN1C(=O)[C@H](CC(C)C)NC(=O)[C@H](CCC(N)=O)NC(=O)[C@H](CC(C)C)NC(=O)[C@H](CC1=CNC2=C1C=CC=C2)NC(=O)[C@H](CC1=CNC=N1)NC(=O)[C@@H](N)CC1=CNC2=C1C=CC=C2)C(=O)N[C@@H](CC1=CC=C(O)C=C1)C(=O)O
- phosphate (MNXM9; chebi:43474), HO4P, charge -2, SMILES [H]OP(=O)([O-])[O-]
- ATP (MNXM3; chebi:30616), C10H12N5O13P3, charge -4, SMILES NC1=NC=NC2=C1N=CN2[C@@H]1O[C@H](COP(=O)([O-])OP(=O)([O-])OP(=O)([O-])[O-])[C@@H](O)[C@H]1O
- H2O (WATER; mnx:WATER), H2O, charge 0, SMILES [H]O[H]

The same reaction in each source database:
- MetaCyc: an alpha factor [inside] + H2O [inside] + ATP [inside] => an alpha factor [outside] + phosphate [inside] + ADP [inside]
- ModelSEED: H2O [inside] + ATP [inside] + alpha-Factor [inside] = ADP [inside] + Phosphate [inside] + H+ [inside] + alpha-Factor [outside]

Names: alpha-factor-transporting ATPase; 3.6.3.48-RXN.ce; ATP phosphohydrolase (alpha-factor-transporting); ABC-type alpha-factor-pheromone transporter
EC numbers: 3.6.3.48 (Transferred entry: 7.4.2.7); 7.4.2.7 (ABC-type alpha-factor-pheromone transporter); 7.4.2.g
Source identifiers: MetaCyc 3.6.3.48-RXN, ModelSEED rxn18907
MetaNetX MNXR115576
